SYNE2: innate immunity interactions
Curated in InnateDB. Organism: Homo sapiens.

- Ipo13 interacts with SYNE2 (physical association). two hybrid, PMID 27993670